MNXR123576: mycobacterial beta-ketoacyl-[acyl carrier protein] synthase III

Reaction: dodecanoyl-CoA + H(+) + a malonyl-[acp] = CO2 + CoA + O-(S-3-oxotetradecanoylpantetheine-4'-phosphoryl)-L-serine residue
Mass and charge balanced.
Compounds:
- dodecanoyl-CoA (MNXM1092909; chebi:57375), C33H54N7O17P3S, charge -4, SMILES CCCCCCCCCCCC(=O)SCCNC(=O)CCNC(=O)[C@H](O)C(C)(C)COP(=O)([O-])OP(=O)([O-])OC[C@H]1O[C@@H](N2C=NC3=C2N=CN=C3N)[C@H](O)[C@@H]1OP(=O)([O-])[O-]
- H(+) (MNXM1; mnx:PROTON), H, charge 1, SMILES [H+]
- a malonyl-[acp] (MNXM731939; metacycM:MALONYL-ACP), C17H26N3O11PS*2, charge -2, SMILES [*]N[C@@H](COP(=O)([O-])OCC(C)(C)[C@@H](O)C(=O)NCCC(=O)NCCSC(=O)CC(=O)[O-])C([*])=O
- CO2 (MNXM13; chebi:16526), CO2, charge 0, SMILES O=C=O
- CoA (MNXM727276; chebi:57287), C21H32N7O16P3S, charge -4, SMILES CC(C)(COP(=O)([O-])OP(=O)([O-])OC[C@H]1O[C@@H](N2C=NC3=C2N=CN=C3N)[C@H](O)[C@@H]1OP(=O)([O-])[O-])[C@@H](O)C(=O)NCCC(=O)NCCS
- O-(S-3-oxotetradecanoylpantetheine-4'-phosphoryl)-L-serine residue (MNXM728613; chebi:78473), C28H49N3O10PS*2, charge -1, SMILES [*]N[C@@H](COP(=O)([O-])OCC(C)(C)[C@@H](O)C(=O)NCCC(=O)NCCSC(=O)CC(=O)CCCCCCCCCCC)C([*])=O
EC numbers: 2.3.1.301 (mycobacterial beta-ketoacyl-[acyl carrier protein] synthase III)

The same reaction in each source database:
- MetaCyc RXN1G-460: lauroyl-CoA + a malonyl-[acp] + H+ => coenzyme A + a 3-oxotetradecanoyl-[acp] + CO2
